Vinblastine
Oncorhynchus mykiss, Comparative Toxicogenomics Database, MeSH D014747

Vinblastine results in decreased activity of protein:
- ABCB1 (PMID 11408081)
